acetone degradation II (to acetoacetate)

Source: MetaCyc pathway diagram

Processes:
1. propan-2-ol + NADP+ => acetone + H+ + NADPH
   catalysed by: alcohol dehydrogenase 2; Adh
2. 2 H2O + CO2 + ATP + acetone => acetoacetate + 3 H+ + AMP + 2 phosphate
   catalysed by: acetone carboxylase (AcxA, AcxC, AcxB) (needs or is activated by Zn2+, Mn2+, Fe3+, Mg2+, K+)

Identifier: PWY-5533
